gamma-L-Glutamyl-butirosin B (cpd17989) in ModelSEED biochemistry

formula C26H51N6O15, charge 3; SMILES [NH3+]C[C@H]1O[C@H](O[C@H]2[C@H](O[C@@H]3O[C@H](CO)[C@@H](O)[C@H]3O)[C@@H](O)[C@H](NC(=O)[C@@H](O)CCNC(=O)CC[C@H]([NH3+])C(=O)[O-])C[C@@H]2[NH3+])[C@H]([NH3+])[C@@H](O)[C@@H]1O; InChIKey YGLNWHGPOZHVMV-BHZFYAMWSA-Q

Synonyms: (2R)-2-ammonio-5-{[(3S)-4-{[(1R,2S,3R,4R,5S)-5-ammonio-4-[(2,6-diammonio-2,6-dideoxy-alpha-D-glucopyranosyl)oxy]-2-hydroxy-3-(beta-D-ribofuranosyloxy)cyclohexyl]amino}-3-hydroxy-4-oxobutyl]amino}-5-oxopentanoate; 4-glutamyl-(S)-2-hydroxy-4-aminobutanoyl-ribostamycin

KEGG C18005; MetaCyc CPD-14191; ChEBI 65086

Formed in:
- Vistamycin + gamma-L-Glutamyl-4-amino-2-hydroxybutyryl-ACP <=> 4 H+ + ACP + gamma-L-Glutamyl-butirosin B (rxn15863, EC 2.3.2.-, 2.3.2.19)
- H2O [inside] + ATP [inside] + gamma-L-Glutamyl-butirosin B [inside] => ADP [inside] + Phosphate [inside] + H+ [inside] + gamma-L-Glutamyl-butirosin B [outside] (rxn18818, EC 3.6.3.44)
- Vistamycin + 2-H-4-G-glutamylamino-butanoyl-BtrI <=> H+ + gamma-L-Glutamyl-butirosin B + BtrI-Acyl-Carrier-Proteins (rxn23477, EC 2.3.2.-, 2.3.2.19)
- Vistamycin + 4-(gamma-L-glutamylamino)-(2S)-2-hydroxybutanoyl-[BtrI ACP] <=> H+ + gamma-L-Glutamyl-butirosin B + holo-[BtrI ACP] (rxn53607)
Consumed in:
- gamma-L-Glutamyl-butirosin B => 5-Oxoproline + Butirosin B (rxn15864, EC 2.3.2.-, 4.3.2.-)